Organism: Homo sapiens
Source: miRTarBase
Content: experimentally tested microRNA to target interactions; genes are those of the organism named

Weak evidence from HITS-CLIP, PMID 19536157 (1):
TMEM218

Weak evidence from HITS-CLIP, PMID 23313552 (3):
- PRDM10 (PR/SET domain 10)
- SLC43A3 (solute carrier family 43 member 3)
- WDR83OS (WD repeat domain 83 opposite strand)

Weak evidence from HITS-CLIP, PMID 23824327 (3):
GRN, LIMS3, LIMS4

Weak evidence from PAR-CLIP, PMID 20371350 (2):
- SESN3 (sestrin 3)
- THAP2 (THAP domain containing 2)

Weak evidence from PAR-CLIP, PMID 21572407 (3):
DCAF5, MAP3K5, CCNE1

Weak evidence from PAR-CLIP, PMID 22012620 (5):
- FRK (fyn related Src family tyrosine kinase)
- KCTD10 (potassium channel tetramerization domain containing 10)
- LRATD2 (LRAT domain containing 2)
- SOD2 (superoxide dismutase 2)
- SULT1B1 (sulfotransferase family 1B member 1)

Weak evidence from PAR-CLIP, PMID 22100165 (1):
- OR2C3 (olfactory receptor family 2 subfamily C member 3)

Weak evidence from PAR-CLIP, PMID 22291592 (4):
- GGACT (gamma-glutamylamine cyclotransferase)
- PLEKHG2 (pleckstrin homology and RhoGEF domain containing G2)
- PPP1R1C (protein phosphatase 1 regulatory inhibitor subunit 1C)
- TXNRD2 (thioredoxin reductase 2)

Weak evidence from PAR-CLIP, PMID 23446348 (4):
CDKN1B CERS2 IRF2 PPP1R9B

Weak evidence from PAR-CLIP, PMID 23592263 (9):
- BICRAL (BICRA like chromatin remodeling complex associated protein)
- H3C8 (H3 clustered histone 8)
- IGF2BP3 (insulin like growth factor 2 mRNA binding protein 3)
- KLHL18 (kelch like family member 18)
- LMNB2 (lamin B2)
- MKLN1 (muskelin 1)
- MORF4L2 (mortality factor 4 like 2)
- STX6 (syntaxin 6)
- STYX (serine/threonine/tyrosine interacting protein)

Weak evidence from PAR-CLIP, PMID 23708386 (1):
- ANKRD24 (ankyrin repeat domain 24)

Weak evidence from PAR-CLIP, PMID 26701625 (6):
ELK4, HIC2, IFNLR1, PTMS, VPS26B, ZNF436

microRNA: hsa-miR-5191
